Reaction: NDP-2-amino-4-oxo-2,6-dideoxy-D-galactose <=> NDP-2-amino-2,6-dideoxy-D-galactose
KEGG reaction R11433

[Equation]
NDP-2-amino-4-oxo-2,6-dideoxy-D-galactose <=> NDP-2-amino-2,6-dideoxy-D-galactose

[Compounds]
- NDP-2-amino-4-oxo-2,6-dideoxy-D-galactose (C21317, C11H20NO13P2R)
- NDP-2-amino-2,6-dideoxy-D-galactose (C21318, C11H22NO13P2R)

[Substrate-product pairs]
- NDP-2-amino-4-oxo-2,6-dideoxy-D-galactose / NDP-2-amino-2,6-dideoxy-D-galactose (RC00182)

[Pathways]
- Biosynthesis of enediyne antibiotics (map01059)
- Biosynthesis of secondary metabolites (map01110)

[Orthologs]
- NDP-hexose 4-ketoreductase (ncsC4, K21214)

[Comment]
- proposed pathway
- unclear reaction
